Uncharacterized protein yagE (yagE, b0268, UniProt P75682)

Organism: Escherichia coli K-12 MG1655
EC: 4.1.2.51, 4.1.2.28
General function: Involved in catalytic activity
Specific function: Unknown Function

Metabolites
(2S,4S)-4-Hydroxy-2,3,4,5-tetrahydrodipicolinate; 2,3-Dihydrodipicolinic acid; Hydrogen ion; L-Aspartate-semialdehyde; Pyruvic acid; Water

Gene Ontology
Function: catalytic activity; lyase activity
Process: metabolic process

References
PMID 9278503, PMID 16738553